Pathway figure: cGAS-STING pathway plays a critical role in mediating obesity in adipose tissue
Paper: Unraveling the cGAS/STING signaling mechanism: impact on glycerolipid metabolism and diseases. Jie Su, et al. Front Med (Lausanne). 2024;11(NA). PMC11634591, F3
Candidate Homo sapiens genes, from OCR of the figure and alias matching: TLR4, PDE3B, TBK1, IRF3, CGAS

Caption: cGAS-STING pathway plays a critical role in mediating obesity in adipose tissue. Overnutrition induces mitochondrial stress and dysfunction, leading to the release of mtDNA in adipocytes due to DsbA-L inhibition. This mtDNA is detected by cGAS, which subsequently activates the STING-TBK1-IRF3 pathway, resulting in IFN-1 production or activation of the TBK1-NF-κB pathway, both of which promote the release of proinflammatory cytokines. Similarly, LPS activate IRF3 via TLR4 receptor binding. The activation of TNFR1 by TNF-α and TLR4 by palmitate synergistically increases CCL2/MCP-1 production, promoting macrophage infiltration and inflammation in obesity. Additionally, IRF3 suppresses GLUT4 expression in adipocytes, leading to insulin resistance. On the other hand, STING activation of TBK1/IKKε inhibits PDE3B/4 expression, which suppresses cAMP-PKA signaling, thereby reducing thermogenesis and contributing to obesity attenuation
